Characterised fungal biosynthetic genes: menisporopsin A (FunBGCs)

Organism: Menisporopsis theobromae BCC 4162

Genes, in cluster order
- men2 (CAB3277416.1; 2186 aa, +): polyketide synthase Men2

References: PMID 30556556